9(S)-HPOT (cpd15037) in ModelSEED biochemistry

formula C18H29O4, charge -1, mass 309.0; SMILES CC/C=C\C/C=C\C=C\[C@H](CCCCCCCC(=O)[O-])OO; InChIKey RWKJTIHNYSIIHW-MEBVTJQTSA-M

Synonyms: (10E,12Z,15Z)-(9S)-9-Hydroperoxyoctadeca-10,12,15-trienoic acid; (10E,12Z,15Z)-(9S)-9-hydroperoxyoctadeca-10,12,15-trienoate; (9S)-hydroperoxy-(10E,12Z,15Z)-octadecatrienoate; (9S,10E,12Z,15Z)-9-Hydroperoxy-10,12,15-octadecatrienoate; (9S,10E,12Z,15Z)-9-hydroperoxy-10,12,15-octadecadienoate; (9S,10E,12Z,15Z)-9-hydroperoxy-10,12,15-octadecatrienoate; (9S,10E,12Z,15Z)-9-hydroperoxyoctadeca-10,12,15-trienoate; (9S,10E,12Z,15Z)-9-hydroperoxyoctadeca-10,12,15-trienoic acid anion

KEGG C16321; MetaCyc CPD-8678; ChEBI 60962

Formed in:
- O2 + Linolenate => 9(S)-HPOT (rxn07654, EC 1.13.11.-, 1.13.11.12)
- (11R)-hydroperoxy-(9Z,12Z,15Z)-octadecatrienoate <=> 9(S)-HPOT (rxn53115)
- H2O + 9-HOTrE => 2 GSH + 9(S)-HPOT (rxn58642)
Consumed in:
- 9(S)-HPOT => H2O + 9,10-EOT (rxn07655, EC 4.2.1.92)
- 9(S)-HPOT => H2O + Colnelenic acid (rxn07657, EC 4.2.1.121)
- 9(S)-HPOT => 9-Oxononanoic acid + 3,6-Nonadienal (rxn07658)
- Linoleate + 9(S)-HPOT <=> 9(S)-HOT + 9,10-epoxy-12-cis-octadecenoate (rxn41566, EC 1.11.2.3)
- Linoleate + 9(S)-HPOT => Vernolic acid + 9(S)-HOT (rxn43028)
- 9(S)-HPOT => Nona-2,6-dienal + 9-Oxononanoic acid (rxn48187)
- O2 + 9(S)-HPOT => (9S,16S)-dihydroperoxy-(10E,12Z,14E)-octadecatrienoate (rxn53109)
- O2 + 9(S)-HPOT => 9,16-DiHpOTrE (rxn60552)